EC 2.3.1.24: sphingosine N-acyltransferase

Class: Transferases (EC 2.-.-.-) > Acyltransferases (EC 2.3.-.-) > Transferring groups other than amino-acyl groups (EC 2.3.1.-)
Reaction catalysed:
- sphing-4-enine + a fatty acyl-CoA = an N-acylsphing-4-enine + CoA + H(+)
Rhea reactions: sphing-4-enine + a fatty acyl-CoA = an N-acylsphing-4-enine + CoA + H(+) (RHEA:23768)
Comments:
- Acts on sphingosine or its 2-epimer.
Pathways recorded on its proteins:
- Lipid metabolism; sphingolipid metabolism (14)

Swiss-Prot proteins (18 in 5 organisms):
- Bos taurus (Bovine): CERS2 (Q3ZBF8), CERS4 (Q5E9R6)
- Homo sapiens (Human): CERS1 (P27544), CERS2 (Q96G23), CERS3 (Q8IU89), CERS4 (Q9HA82), CERS5 (Q8N5B7), CERS6 (Q6ZMG9)
- Mus musculus (Mouse): Cers1 (P27545), Cers2 (Q924Z4), Cers3 (Q1A3B0), Cers4 (Q9D6J1), Cers5 (Q9D6K9), Cers6 (Q8C172)
- Saccharomyces cerevisiae (strain YJM789) (Baker's yeast): LAC1 (A6ZZV7), LAG1 (A6ZSP9)
- Schizosaccharomyces pombe (strain 972 / ATCC 24843) (Fission yeast): lac1 (O59735), lag1 (P78970)
